Curated chemical-gene interactions, Comparative Toxicogenomics Database
Organism: Homo sapiens

The compound results in decreased expression of protein:
- CCND2, CCND3, CCNE1, CDK4, CDK6, E2F1 (PMID 24615755)

The compound results in decreased phosphorylation of protein:
- AKT1, MAPK1, MAPK3, RB1 (PMID 24615755)

The compound results in decreased expression of mRNA:
- CCND2, CDKN1A (PMID 24615755)

The compound binds to protein:
- MT-ND1 (PMID 9452319)

Interactions in context:
- 1-Methyl-4-phenylpyridinium inhibits the reaction [the compound binds to ND1 protein] (PMID 9452319)
- the compound results in decreased phosphorylation of and results in decreased expression of TP53 protein (PMID 24615755)

Effects on cell and tissue processes:
- the compound results in increased apoptotic process, in Plasma Cells (PMID 24615755)
- the compound results in decreased cell population proliferation, in Plasma Cells, Cell Line, Tumor (PMID 24615755)
- the compound results in increased negative regulation of mitotic cell cycle, in Plasma Cells (PMID 24615755)
- the compound results in increased negative regulation of mitotic cell cycle, in Plasma Cells, Cell Line, Tumor (PMID 24615755)

Compound: 1',2'-dihydrorotenone (MeSH C044985)
